One subsystem of  (BioModels MODEL2408040003), a genome-scale metabolic model of an unnamed organism: 11 reactions and 7 genes.

1. methylglyoxal synthase (spontaneous reaction), EC 4.2.3.3
   Dihydroxyacetone_phosphate <-> Phosphate + Methylglyoxal  (glycosome)

2. D-lactate dehydrogenase (glycosome)
   NAD+ + D_Lactate <-> H + Nicotinamide adenine dinucleotide reduced + Pyruvate  (glycosome)
   Genes: LdBPK_290290 or LdBPK_271940

3. Methylglyoxal reductase, EC 1.1.1.283
   H + Nicotinamide adenine dinucleotide phosphate reduced + Methylglyoxal <-> NADP+ + L_Lactaldehyde  (cytosol)

4. lactaldehyde dehydrogenase, EC 1.2.1.22
   H2O + NAD+ + L_Lactaldehyde <-> 2 H + Nicotinamide adenine dinucleotide reduced + L_Lactate  (cytosol)
   Genes: LdBPK_302920 or LdBPK_365410

5. L-lactate dehydrogenase, EC 1.1.1.27
   NAD+ + L_Lactate <-> H + Nicotinamide adenine dinucleotide reduced + Pyruvate  (cytosol)

6. D-lactate dehydrogenase, EC 1.1.1.28
   NAD+ + D_Lactate <-> H + Nicotinamide adenine dinucleotide reduced + Pyruvate  (cytosol)
   Genes: LdBPK_271940 or LdBPK_290290

7. 2-hydroxy-3-oxopropionate reductase (NAD), EC 1.1.1.60
   NAD+ + R_Glycerate <-> H + Nicotinamide adenine dinucleotide reduced + 2 Hydroxy 3 oxopropanoate  (cytosol)
   Genes: LdBPK_300170

8. lactoylglutathione lyase (trypanothione), EC 4.4.1.5
   Methylglyoxal + Reduced_trypanothione -> S_lactoyltrypanothione  (cytosol)
   Genes: LdBPK_353060

9. hydroxyacylglutathione hydrolase (trypanothione), EC 3.1.2.6
   H2O + S_lactoyltrypanothione -> H + Reduced_trypanothione + D_Lactate  (cytosol)
   Genes: LdBPK_120200

10. lactoylglutathione lyase, mitochondrial (trypanothione), EC 4.4.1.5
   Methylglyoxal + Reduced_trypanothione -> S_lactoyltrypanothione  (mitochondria)
   Genes: LdBPK_353060

11. hydroxyacylglutathione hydrolase (trypanothione), EC 3.1.2.6
   H2O + S_lactoyltrypanothione -> H + Reduced_trypanothione + D_Lactate  (mitochondria)
   Genes: LdBPK_120200

Genes: LdBPK_353060, LdBPK_120200, LdBPK_271940, LdBPK_290290, LdBPK_302920, LdBPK_365410, LdBPK_300170

Subsystem: *Glyoxylase pathway